Organism: Homo sapiens
Source: DisGeNet, disease

Members (14):
AVP, BDNF, CPLX1, CPLX2, DRD5, GRIN1, HTR1B, HTR2A, NR3C1, NTRK1, PVALB, RBM12, SELENBP1, SNAP25

Category: Schizophreniform Disorders